SLC2A5: innate immunity interactions
Curated in InnateDB. Organism: Homo sapiens.

- RELA interacts with SLC2A5 (physical association; SLC2A5 dna). chromatin immunoprecipitation assay, lymphoma cell line, PMID 12208876